Biosynthetic and catabolic reactions of different hormones operated by dioxygenases
The Contribution of Plant Dioxygenases to Hypoxia Signaling. Sergio Iacopino, et al. Front Plant Sci. 2020;11:1008. PMC7360844, Figure 1

Overview of biosynthetic and catabolic reactions of different hormones operated by dioxygenases. (A) GA20ox and GA3ox dioxygenases lead to the production of bioactive GA4 and GA1 molecules. GA2ox mediates their inactivation as well as the inactivation of other biosynthetic precursors. (B) The NCED enzyme is required for the production of the biosynthetic ABA precursor xanthoxin. (C) The ACO enzyme mediates the final step of ethylene biosynthetic pathway. (D) All SLs originates from carlactone, the product of CCD7 and CCD8 dioxygenases. (E) Dioxygenation of α-linoleic acid is the first step of jasmonic acid biosynthetic pathway. (F) The conversion of bioactive IAA into inactive oxidized IAA is mediated by DAO dioxygenase. (G) SA conversion to 2,3-DHBA by S3H dioxygenase. GA20ox, GA20-oxydases; GA3ox, GA 3-oxydases; GA2ox, GA 2-oxydases; NCED, 9-cis-epoxicarotenoid dioxygenases; ABA, abscisic acid; ACC, 1-aminocyclopropane-1-carboxylic acid; ACO, 1-aminocyclopropane-1-carboxylic acid oxidase; CCD7, carotenoid cleavage dioxygenases 7; CCD8, carotenoid cleavage dioxygenase 8; SLs, strigolactones; 13-LOX, 13-lipoxygenase; 13-HPOT, (13S)-hydroperoxyoctadecatrienoic acid; DAO, dioxygenase for auxin oxidation; IAA, indoleacetic acid; IAAox, oxidized indoleacetic acid; S3H, salicylic acid 3-hydroxylase; SA, salicylic acid; 2,3-DHBA, 2,3-dihydrobenzoic acid.
